# SOD3
Type: protein
Organism: Homo sapiens
Identifier: P08294
Protein name: Extracellular superoxide dismutase [Cu-Zn]

Targets:
1. SOD3 up-regulates the quantity of dioxygen (small molecule) by chemical modification. PMID 29301787
2. SOD3 up-regulates the quantity of hydrogen peroxide (small molecule) by chemical modification. PMID 29301787
3. SOD3 down-regulates the quantity of superoxide (small molecule) by chemical modification. PMID 29301787